cyanoginosin LR
Aquarana catesbeiana, Comparative Toxicogenomics Database, MeSH C057862

Cyanoginosin LR results in increased expression of mRNA:
- ABCA8, ABCA9, ABCC1, ABCC9, ABO2, ABTB3, ACTC1, ACTN2, ACTN3, ADAMTS4, AGO4, ALOX12B, AMBRA1, ANGPT2, ANK1, AQR, ARHGAP31, ARRB1, ASB2, ATAD2, ATP12A, ATP6V0A4, ATP6V1G3, AURKA.S, AZGP1, BARD1, BBS1, BCL6, BHMT, BRCA2, C1GALT1, C1QB, C2, C3, C6, CALB1, CAR15, CASP2, CASP7, CASR, CAV1, CCN1, CCNE2, CD74, CDC6, CDH1, CDH2.L, CEL, CELA1, CELA2A, CEMIP2, CENPN.S, CES1F, CES2, CGAS.L, CHAC1, CHDH, CIMIP2B.S, CLASP1.L, CLN6, CLPS, CNFN, CNN1, COL12A1, COL6A3, CPA1, CPA2, CPB1, CPXM2, CTRB1, CTRC, CTSL, CXCL8, CYP11B, CYP1A2, CYP1A5, CYP27A1, CYP2R1, CYP2S1, DAAM2, DDX4, DDX60, DHDH, DHX30, DHX58, DNM1, DOCK7, DOK4, DYNLT5.S, EGFLAM, ELOVL2, ELOVL5, ENDOUL2.L, ENG, ENPP2, EPN2, ERCC6L, ESAM, EVL, FABP4, FABP7, FADS1, FAM181A, FANCD2, FCRL5, FHOD1, FLNA, FOS, FOXI1.L, FSTL1, GBP6, GINS4, GSTA2, GZMB, HBA2.L, HBE1, HMCES, HMOX1, HOXB5, HSD17B8, HSPA12A, HSPB7, HYAL2, IL17C, IMMP1L, IMMT, IRGC, ITGB2, ITLN1, ITPR1, KCNC1, KLF4, KLHL18, KRT12, LGALS1, LMAN2L, LMX1A, LOXL1, LRR1, LRRK1, LRRN4CL, LY9, LYZ, MALRD1, MAP3K8, MAST2, MCM2, MCM4, MCM7.S, MCM8 (PMID 34863901)
- METTL25, MMP1, MMP12, MORN5, MYO7A, NAGK, NASP.S, NCS1, NEK1, NELL2, NLRP12, NLRP4A, NLRP8, NR1I3, NR4A2, NRF1, NTM, NUP37, NXPE2, NXPE4, ORC6, OTOG, PAGR1, PAPLN, PCDHGC5, PDF, PDHB, PDLIM3, PDP2, PGLYRP1, PGRP-SC2, PIGA, PIK3R1, PKD1L2, PKMYT1, PKP2, PLCB4, PLCG1, PLSCR3, PNCK, PNLIP, PNLIPRP2, POC1B, POLA1, POLD1, POLD2, POLE, POLH, POLQ, PRF1, PRSS1, PRSS12, PRSS3, PRSS30, PRSS33, PRSS3B, PTGS2, PTPRN, PYCARD, PYROXD2, RAD54B, RAD54L, RAPH1, RASL10A, RGS16, RGS9, RHOT2, RND1, RNPEP, RRM1, RSPH6A, SBNO2, SEMA7A, SEZ6, SHCBP1.L, SHROOM4, SIPA1L1, SLC34A2, SLC39A12, SLC40A1, SLC41A1, SLC6A12, SLC6A7, SMCHD1, SOX10, SOX18.L, SREBF1, SREBF2, SSPN, ST8SIA1, STAT2, STC2, STMN2, SULT2B1, SULT4A1, TAPBPL, TATDN3, TGFB1I1, THADA, THBS1, THSD1, TK1, TLN2, TLR5, TM4SF4, TMED1, TMEM213, TNC, TNFRSF11B, TNIP1, TONSL, TRAF2, TRPC1, TRPC2, TRPM2, TSHZ2, TTC29, TTYH1, TUBA1A, TUBGCP6, UAP1L1, UBR1, UCK2, UMOD, VPS35, VWA5A, WHRN, XNF7.S, XRCC6, ZMCM3.L, ZNF451 (PMID 34863901)

Cyanoginosin LR results in decreased expression of mRNA:
- ABCA12, ABCA8A, ABCC5, ABCF3, ABCG8, ACDH-11, ADH4, ALOXE3, ANKRD22, AOAH, AQP4, AQP9, ARHGAP12, BNIP3, BUD31, CGNL1, CHD1, CHRD, CLDN18, CLDN2, CLSTN1, CNGA2, CNKSR2, CROT, CST3, CYP2B6, CYP2C, CYP2D14, CYP2D6, CYP2F2, CYP2G1, CYP2K4, CYP3A4, DRC1, DTNA, DUSP7, EHBP1L1, EPHX1, ETNPPL, FAM13A, FBXW10, FCN2, FGG, GALNT14, GLUL, GNL2, GOLGA3, GPX7, GRIP1, GRIPAP1, GRK4, HELB, HEPHL1, HIP1, HIVEP1, HLA-B, HSD11B1, IGKV4-1, INHBB, INSR, ISX, ITIH5, KCNH6, KLF9, MAP7D1, MATK, MBNL2, MMP21, MUC5B, MYBBP1A, MYO5C, NKPD1, NLRP3, NXPE3, OLFM4, PARP14, PAX4, PDE4DIP, PDGFC, PDIA6, PLA2G1B, PLA2G4C, PLBD2, PLCH1, PLCXD2, PLSCR1, PLXNB1, PPL, PPP1R9A, PPP2R5D, PRKCQ, PRSS8, PSD3, PTPN13, RB1CC1, RHBDF1, RPLP2, RUBCNL, RUFY1, SAMD9L, SEMA4G, SESTD1, SH3BP4, SLBP2, SLC15A1, SLC5A5, SPIDR, SRSF5, STAMBPL1, STC1, STK10, SULT1B1, SYNJ2, TBC1D2B, TBC1D8B, TFF1, TGFB1, TM4SF1, TMC8, TRABD, TRMO, TUBA8, TUT4, UCP2, USF3, VIM, VTN, WNT11, ZBTB49 (PMID 34863901)

Cyanoginosin LR affects the expression of mRNA:
- CLEC10A, DHRS13 (PMID 34863901)

Effects on cell and tissue processes:
- cyanoginosin LR affects cellular response to DNA damage stimulus, in Intestines (PMID 34863901)
- [cyanoginosin LR affects cellular response to DNA damage stimulus] which results in increased abundance of 8-Hydroxy-2'-Deoxyguanosine, in Intestines (PMID 34863901)
- cyanoginosin LR results in increased detection of oxidative stress, in Intestines (PMID 34863901)
- [cyanoginosin LR results in increased detection of oxidative stress] which results in increased abundance of 8-Hydroxy-2'-Deoxyguanosine, in Intestines (PMID 34863901)
- [cyanoginosin LR results in increased detection of oxidative stress] which results in increased abundance of Malondialdehyde, in Intestines (PMID 34863901)
- [cyanoginosin LR results in increased detection of oxidative stress] which results in increased abundance of Reactive Oxygen Species, in Intestines (PMID 34863901)
- cyanoginosin LR affects glutathione metabolic process, in Intestines (PMID 34863901)
- [cyanoginosin LR affects glutathione metabolic process] which affects the abundance of Glutathione, in Intestines (PMID 34863901)
- cyanoginosin LR results in increased leukocyte migration involved in inflammatory response, in Intestines (PMID 34863901)
- cyanoginosin LR affects lipid catabolic process, in Intestines (PMID 34863901)
- [cyanoginosin LR affects lipid catabolic process] which results in increased abundance of Malondialdehyde, in Intestines (PMID 34863901)
- cyanoginosin LR results in increased lipid droplet formation, in Intestines (PMID 34863901)
- cyanoginosin LR results in decreased mitochondrion organization, in Intestines (PMID 34863901)
- cyanoginosin LR affects reactive oxygen species metabolic process, in Intestines (PMID 34863901)
- [cyanoginosin LR affects reactive oxygen species metabolic process] which results in increased abundance of Reactive Oxygen Species, in Intestines (PMID 34863901)
